A KEGG ortholog group

## Pathways
  cGMP-PKG signaling pathway (map04022)
  cAMP signaling pathway (map04024)
  Chemokine signaling pathway (map04062)
  Sphingolipid signaling pathway (map04071)
  Vascular smooth muscle contraction (map04270)
  Wnt signaling pathway (map04310)
  Axon guidance (map04360)
  Focal adhesion (map04510)
  Cadherin signaling (map04519)
  Adherens junction (map04520)
  Tight junction (map04530)
  Platelet activation (map04611)
  Leukocyte transendothelial migration (map04670)
  Regulation of actin cytoskeleton (map04810)
  Oxytocin signaling pathway (map04921)
  Pathogenic Escherichia coli infection (map05130)
  Shigellosis (map05131)
  Salmonella infection (map05132)
  Yersinia infection (map05135)
  Human cytomegalovirus infection (map05163)
  Pathways in cancer (map05200)
  Proteoglycans in cancer (map05205)
  Lipid and atherosclerosis (map05417)

## Functional classification
  KEGG Orthology (KO) > Brite Hierarchies > Protein families: metabolism > Protein kinases
  KEGG Orthology (KO) > Brite Hierarchies > Protein families: genetic information processing > Chromosome and associated proteins
  Enzymes > 2. Transferases > 2.7  Transferring phosphorus-containing groups > 2.7.11  Protein-serine/threonine kinases > 2.7.11.39  ROCK-subfamily protein kinase
  Protein kinases > Serine/threonine kinases: AGC group > DMPK family [OT]
  Chromosome and associated proteins > Eukaryotic type > Centrosome formation proteins > Kinases and associated factors

This ortholog is Rho-associated protein kinase 2.
KEGG ortholog K17388
Symbol: ROCK2
EC: 2.7.11.39

## Genes in model organisms
  Homo sapiens (human): ROCK2
  Mus musculus (house mouse): Rock2
  Rattus norvegicus (rat): Rock2
  Danio rerio (zebrafish): rock2a, rock2b

## References
  Takahashi N et al. Localization of the gene coding for ROCK II/Rho kinase on human chromosome 2p24. Genomics 55:235-7 (1999) PMID:9933571
  Ohashi K et al. Rho-associated kinase ROCK activates LIM-kinase 1 by phosphorylation at threonine 508 within the activation loop. J Biol Chem 275:3577-82 (2000) doi:10.1074/jbc.275.5.3577
